Seminal fluid and semen induce expression changes in honeybee queen brains for genes mapping to the phototransduction pathway of Drosophila in both Experiment 1 (A) and Experiment 2 (B)
Seminal fluid compromises visual perception in honeybee queens reducing their survival during additional mating flights. Joanito Liberti, et al. eLife. 2019;8:e45009. PMC6739865, F2

The plotted KEGG model represents the microvillus of a photoreceptor cell with the major proteins in the pathway shown by rectangles. Photoreceptors use the pigment rhodopsin (bottom grey panel) to absorb light, after which phospholipase protein C (PLC), upon activation via rhodopsin and the G-protein Gq, hydrolyzes phosphatidyl-inositol 4,5-bisphosphate (PIP2) to generate diacylglycerol (DAG), inositol 1,4,5-trisphosphate (InsP3) and a proton, resulting in the activation of two classes of Ca2+-permeable cation channels, TRP and TRPL () (top right). Several components of the cascade, including TRP, PLC, and protein kinase C (PKC), are assembled into multimolecular signaling complexes by the scaffolding protein INAD (), which has been suggested to be linked to the central F-actin filament via the ninaC class III myosin () (bottom centre). The electrical impulses generated by light absorption reach the brain through the visual fibres of photoreceptor cells, which extend into the optic lobes (; ). Results of Experiment 1 and Experiment 2 are shown in separate panels with quadrants within each protein-rectangle showing differences in the expression of the underlying coding genes of the first treatment group in each pair-wise comparison, relative to the second treatment group as shown above each of the figure panels (red for up-regulation, green for down-regulation, grey if no significant difference between treatments was detected but the gene was expressed in our datasets, white if the gene was not expressed).10.7554/eLife.45009.009Figure 2—source data 1.Table of log2 (fold change) for each pair-wise comparison between treatment groups of genes mapping to the Drosophila phototransduction pathway.

Text mining of the figure suggests these Drosophila melanogaster genes: rh, trpl, CaMKII, rk, Eye, Cam, inaD, ninaC, gg, rdgC, hv, vs, Pen
